YGR054W (SGD:S000003286)
Organism: Saccharomyces cerevisiae S288C
Type: Gene Ontology causal activity model

Annotated activities:
- YGR054W has mRNA binding [high throughput direct assay: PMID 23222640]
- YGR054W acts in translational initiation [direct assay: PMID 12133843]
- YGR054W has translation initiation factor activity [direct assay: PMID 12133843]
Other statements:
- YGR054W (located in cytosolic ribosome) [direct assay: PMID 12133843]